# FARP2-NRP1-PlexinA4 complex

Organism: Homo sapiens
Source: CORUM
Cell line: HEK 293 cells
Purification: coimmunoprecipitation
Reference: PMID 16286926

Subunits (3):
- PLXNA4 (plexin A4): Plexin-A4
- FARP2 (FERM, ARH/RhoGEF and pleckstrin domain protein 2): FERM, ARHGEF and pleckstrin domain-containing protein 2
- NRP1 (neuropilin 1): Neuropilin-1

Functions: nervous system development; signaling
